Caption: (A) Biosynthetic pathway of solanapyrones. (B) Reaction mechanism of macrophomate synthase.
Paper: Heterologous production of fungal natural products: Reconstitution of biosynthetic gene clusters in model host Aspergillus oryzae. Hideaki OIKAWA. Proc Jpn Acad Ser B Phys Biol Sci. 2020 Nov 11;96(9):420-430. PMC7725655, Figure 2
Pathway figure: Heterologous production of fungal natural products: Reconstitution of biosynthetic gene clusters in model host Aspergillus oryzae
